ATP + CoA + Citric acid = ADP + Acetyl-CoA + Oxaloacetic acid + Orthophosphate ( Citrate cycle )
Source: INOH, through Pathway Commons. Organism: Homo sapiens.
Pathway Commons derived these pairs by rule from the database's reactions. Any PMIDs belong to those reactions, and may not test the pair. Where INOH names a whole class, such as kinases, every member is listed, tested or not.

Network:
Each of Oxaloacetate, Citric acid, coenzyme A, acetyl-CoA is consumed under control of ACLY.
Each of Oxaloacetate, acetyl-CoA is used to produce ATP, Citric acid, coenzyme A.
Each of Citric acid, coenzyme A is used to produce Oxaloacetate, acetyl-CoA.
ACLY controls production of Oxaloacetate [PMID 2295639]; Citric acid, acetyl-CoA, coenzyme A.
Oxaloacetate reacts with ADP, Orthophosphate, acetyl-CoA.
Citric acid reacts with coenzyme A.
Orthophosphate reacts with Oxaloacetate, acetyl-CoA.
Oxaloacetate reacts with ADP, acetyl-CoA.
acetyl-CoA reacts with ADP.

Genes (1): ACLY
Small molecules (7): ADP; ATP; Citric acid; Orthophosphate; Oxaloacetate; acetyl-CoA; coenzyme A